Glafenine (JAN/INN)
KEGG drug D01351

[Properties]
* Formula: C19H17ClN2O4
* Exact mass: 372.0877
* Mol weight: 372.80

[Efficacy]
* Anti-inflammatory

[Classification]
* Anatomical Therapeutic Chemical (ATC) classification > N NERVOUS SYSTEM > N02 ANALGESICS > N02B OTHER ANALGESICS AND ANTIPYRETICS > N02BG Other analgesics and antipyretics > N02BG03 Glafenine

[Comment]
* Fenamic acid derivative
* Nonsteroidal anti-inflammatory drug (NSAID)
* ATC code: N02BG03

[Cross-references]
* CAS: 3820-67-5
* PubChem: 7848414
* ChEBI: 31653
* LigandBox: D01351
* J-GLOBAL: J3.409F
